MNXR199760: reaction in the MetaNetX namespace

Reaction: deacetyl-hectochlorin (MNXM1559683) + a holo PCP2 domain within [HctF NRPS] (MNXM1562909) = hectochlorin intermediate-[HctF NRPS] 2 (MNXM1562910)
Mass and charge balanced.

The same reaction in each source database:
- MetaCyc RXN-23068: hectochlorin intermediate-[HctF NRPS] 2 => deacetyl-hectochlorin + a holo PCP2 domain within [HctF NRPS]
